Possible Homo sapiens genes, matched automatically to the figure's text: CCR3, HLA-E, MICB, MICA, TNF, CD4, GEM

Caption: Target sites of therapeutics along the pathogenetic pathway of celiac disease. Sites of action of therapeutic approaches under investigation (enclosed in black boxes) are shown at different levels of the pathogenetic pathway of celiac disease. Green arrows in the figure depict a stimulatory effect. The oligomers (G) formed from gluten digestion enter the lamina propria of the small intestine across the epithelial barrier. They do so by a paracellular pathway that involves the protein zonulin. Zonulin is structurally similar to the zona occludens toxin expressed by Vibrio cholera and regulates epithelial permeability at apical tight junctions. In the zonulin pathway, gluten products attach to the chemokine receptor CXCR3 on the luminal aspect of the intestinal epithelium that increases the formation of zonulin. The zonulin then relaxes the interepithelial tight junctions through the PAR2/EGFR (Protease activated receptor 2/Epithelial Growth Factor Receptor) pathway. This increased permeability in turn leads to influx of gliadin. An alternative pathway implicated in gliadin uptake is the transcellular pathway involving secretory IgA (Immunoglobluin A) and CD71. CD71 or transferrin receptor is found to be expressed in higher amounts on the luminal aspect of intestinal epithelial cells in CeD. The CD71 co- localizes with secretory IgA and has been postulated to promote transcellular gliadin uptake into the lamina propria in CeD. Zonulin antagonists, CXCR3 antagonists, and sIgA/CD71 pathway antagonists would prevent gliadin transport through either of these two pathways. Once the gluten immunogenic epitopes are transferred into the lamina propria, the HLA-DQ2 and -DQ8 bearing antigen presenting cells (APCs) recognize the epitopes. Consequently, APCs activate CD4+ helper T cells, setting off an inflammatory cascade. Cathepsins play a role in processing the antigens in APCs and promoting the interaction between APCs and CD4+ T cells. Cytokines like IFN-γ and TNF-α are released by activated CD4+ cells, which further aggravate this permeability and facilitate a self-propagating mechanism. T-cells also activate B-cells which mature to produce antibodies against gluten and tissue transglutaminase−2 (celiac antibodies). HLA-DQ blockers, anti-cytokine therapy, and cathepsin inhibitors are some of the therapeutic approaches being explored. In addition, the tissue transglutaminase-2 (tTG-2) enzyme deamidates the glutamine residues to glutamate in gliadin. The resulting deamidated gliadin peptides are more immunogenic. Also, by virtue of the relatively large size of these partially digested, negatively charged proline containing fragments, they tend to settle and form bonds with neighboring tissues resulting in immobilized neoepitopes. Thus, these peptides form immunoreactive autoantigens and enteropathy ensues. tTg-2 enzyme inhibitors are being explored as therapeutic options. The immunotoxicity is mediated by the increased production of interleukin-15 (IL-15) by the intestinal epithelial cells as well as by the intraepithelial lymphocytes (IEL) in CeD. IL-15 upregulates the receptor NKG2D (Natural Killer Group) expression on IEL which interacts with MIC-A and MIC-B (MHC class I polypeptide-related sequence A and B) displayed on epithelial cells. IELs in patients with CeD also express an NK receptor called CD94/NKG2C. CD94/NKG2C recognizes HLA-E, a protein that is upregulated in epithelial cells in response to Interferon- γ (IFN-γ). The interaction of these two ligand- receptor pairs activates the IELs and triggers them to kill epithelial cells through perforins. Among other therapeutic options, gluten from wheat may be rendered non-immunogenic by genetic modification. Attenuation of immunotoxicity has also been attempted using microwave energy application on hydrated wheat kernels or by gluten modification either using glutenases from fungi or bacteria or using microbial transglutaminase. Alternatively, gliadin in gluten may be sequestered in the intestinal lumen using polymeric binders, AGY or oral Immunoglobulin Y, and recombinant single chain Fragment variable.
Paper: Evolving Therapy for Celiac Disease. Shakira Yoosuf, et al. Front Pediatr. 2019;7:193. PMC6530343, F2
Pathway figure: Target sites of therapeutics along the pathogenetic pathway of celiac disease
